A biosynthetic gene cluster
Organism: Pseudomonas entomophila L48 (NCBI taxon 384676)
Biosynthetic class: NRPS, Type I
Locus: CT573326.1, positions 3206616-3277103
Annotation: completeness unknown, quality questionable.

Genes, in cluster order
- PSEEN3032 (CAK15802.1): putative DNA-binding response regulator, OmpR family. predicted role: regulatory
- PSEEN3033 (CAK15803.1): conserved hypothetical protein
- PSEEN3034 (CAK15804.1): conserved hypothetical protein; putative signal peptide
- PSEEN3035 (CAK15805.1): conserved hypothetical protein; putative membrane protein, TerC family
- PSEEN3036 (CAK15806.1): conserved hypothetical protein
- ribB_A-2 (PSEEN3037, CAK15807.1): 3,4-dihydroxy-2-butanone 4-phosphate synthase/GTP cyclohydrolase II. EC 3.5.4.25
- PSEEN3038 (CAK15808.1): putative polyamine ABC transporter, periplasmic polyamine-binding protein
- PSEEN3039 (CAK15809.1): putative polyamine ABC transporter, permease protein. predicted role: transport
- PSEEN3040 (CAK15810.1): putative polyamine ABC transporter, permease protein. predicted role: transport
- PSEEN3041 (CAK15811.1): putative polyamine ABC transporter, ATP binding protein. predicted role: transport; EC 3.6.3.-
- macB (PSEEN3042, CAK15812.1): macrolide ABC efflux protein MacB. predicted role: transport; EC 3.6.3.-
- macA (PSEEN3043, CAK15813.1): macrolide efflux protein MacA. predicted role: transport
- PSEEN3044 (CAK15814.1): putative non-ribosomal peptide synthetase, terminal component. predicted role: biosynthetic; domain order Condensation_Dual - AMP-binding - PCP - Condensation_LCL - AMP-binding - PCP - Condensation_LCL - AMP-binding - PCP - Condensation_Dual - AMP-binding - PCP - Thioesterase - Thioesterase
- PSEEN3045 (CAK15815.1): putative non ribosomal peptide synthetase. predicted role: biosynthetic; domain order Condensation_Dual - AMP-binding - PCP - Condensation_Dual - AMP-binding - PCP - Condensation_Dual - AMP-binding - PCP - Condensation_Dual - AMP-binding - PCP - Condensation_Dual - AMP-binding - PCP - Condensation_Dual - AMP-binding - PCP - Condensation_Dual - AMP-binding - PCP - Condensation_Dual - AMP-binding - PCP
- PSEEN3046 (CAK15816.1): putative transcriptional regulator, LysR family. predicted role: regulatory
- PSEEN3047 (CAK15817.1): hypothetical protein
- pobA (PSEEN3048, CAK15818.1): p-hydroxybenzoate hydroxylase (4-hydroxybenzoate 3-monooxygenase). predicted role: biosynthetic, additional; EC 1.14.13.2
- pobR (PSEEN3049, CAK15819.1): transcriptional regulator PobR. predicted role: regulatory
- PSEEN3050 (CAK15820.1): conserved hypothetical protein; TPR domain protein. predicted role: other
- PSEEN3051 (CAK15821.1): putative sensory box histidine kinase/response regulator (hybrid). predicted role: regulatory
- ccd (PSEEN3052, CAK15822.1): Cytosine deaminase. predicted role: biosynthetic, additional; EC 3.5.4.1
- PSEEN3053 (CAK15823.1): conserved hypothetical protein; ThiJ/PfpI family protein
- hpd (PSEEN3054, CAK15824.1): 4-hydroxyphenylpyruvate dioxygenase (4HPPD) (HPD) (HPPDase). EC 1.13.11.27
- PSEEN3055 (CAK15825.1): conserved hypothetical protein
- PSEEN3057 (CAK15826.1): putative phosphodiesterase (EAL domain). predicted role: biosynthetic, additional
- rarD-2 (PSEEN3058, CAK15827.1): chloramphenicol-sensitive protein rarD
- PSEEN3059 (CAK15828.1): conserved hypothetical protein; putative CBS domain; putative membrane protein, TerC/CorC family. predicted role: other
- PSEEN3060 (CAK15829.1): putative peptidase, U32 family. EC 3.4.-.-
- nfxB (PSEEN3061, CAK15830.1): transcriptional regulator NfxB

Assembly line
Modules named Unk have no recorded position, so they may be out of order or listed twice.
Module Unk01 on PSEEN3044 (NRPS type1): adenylation selecting valine
Module Unk02 on PSEEN3044 (NRPS type1): adenylation selecting isoleucine, leucine
Module Unk03 on PSEEN3044 (NRPS type1): adenylation selecting serine
Module Unk04 on PSEEN3044 (NRPS type1): adenylation selecting isoleucine, leucine
Module Unk05 on PSEEN3045 (NRPS type1): adenylation selecting glutamine
Module Unk06 on PSEEN3045 (NRPS type1): adenylation selecting valine
Module Unk07 on PSEEN3045 (NRPS type1): adenylation selecting isoleucine, leucine
Module Unk08 on PSEEN3045 (NRPS type1): adenylation selecting glutamine
Module Unk09 on PSEEN3045 (NRPS type1): adenylation selecting valine
Module Unk10 on PSEEN3045 (NRPS type1): adenylation selecting isoleucine, leucine
Module Unk11 on PSEEN3045 (NRPS type1): adenylation selecting glutamine
Module Unk12 on PSEEN3045 (NRPS type1): adenylation selecting serine

References: PMID 20023108

This cluster makes entolysin (MIBiG BGC0000344).

Compounds
- entolysin: bioactivity: swarming motility